Curated chemical-gene interactions, Comparative Toxicogenomics Database
Organism: organism not stated

The compound binds to protein:
- AR (PMID 21273442)

Interactions in context:
- CYP17A1 protein results in increased abundance of the compound (PMID 24451217)
- CYP19A1 protein affects the metabolism of the compound (PMID 16039845)
- CYP19A1 protein results in increased oxidation of and affects the metabolism of the compound (PMID 16002112)

Effects on cell and tissue processes:
- [[abiraterone results in decreased activity of CYP17A1 protein] which results in increased negative regulation of lyase activity] which results in decreased chemical synthesis of the compound, in Cell-Free System (PMID 31330226)
- [[Clotrimazole results in decreased activity of CYP17A1 protein] which results in increased negative regulation of lyase activity] which results in decreased chemical synthesis of the compound, in Cell-Free System (PMID 31330226)
- [[Fluconazole results in decreased activity of CYP17A1 protein] which results in increased negative regulation of lyase activity] which results in decreased chemical synthesis of the compound, in Cell-Free System (PMID 31330226)
- [[Ketoconazole results in decreased activity of CYP17A1 protein] which results in increased negative regulation of lyase activity] which results in decreased chemical synthesis of the compound, in Cell-Free System (PMID 31330226)
- [[Miconazole results in decreased activity of CYP17A1 protein] which results in increased negative regulation of lyase activity] which results in decreased chemical synthesis of the compound, in Cell-Free System (PMID 31330226)

Compound: Androstenedione (MeSH D000735)
